Disease: Seizures-sensorineural deafness-ataxia-mental retardation-electrolyte imbalance (SESAME)
KEGG disease H00803
Also called: SeSAME/EAST syndrome
Category: Nervous system disease

Seizures-sensorineural deafness-ataxia-mental retardation-electrolyte imbalance (SESAME) is a channelopathy characterized by seizures, sensorineural deafness, ataxia, intellectual deficit, and electrolyte imbalance. This disease links to autosomal recessive mutations in KCNJ10, which encodes the potassium channel.

## Genes
KCNJ10 (potassium inwardly rectifying channel subfamily J member 10)

## Classification
Human diseases in ICD-11 classification > 20 Developmental anomalies > Multiple developmental anomalies or syndromes > LD2H  Syndromic genetic deafness

## Cross-references
ICD-11: LD2H.Y
MeSH: C557674
OMIM: 612780

## References
Williams DM et al. Molecular basis of decreased Kir4.1 function in SeSAME/EAST syndrome. J Am Soc Nephrol 21:2117-29 (2010) doi:10.1681/ASN.2009121227
